Text mining of the figure suggests these Homo sapiens genes: S100A4, TLR4, CTNNB1, CCND1

Caption: S100A4 increased motility of tumor cells. S100A4–RAGE interaction in tumor cells initiates activation of hypoxia, and MAPK/ERK signaling results in Wnt-β pathway activation and expression of β-catenin target genes, which promote elevated CRC cell motility. Calcimycin by suppressing the S100A4 promoter decreases S100A4 expression and other genes and inhibits Wnt-β pathway reverse S100A4 effect.
Paper: Receptor for Advanced Glycation End Products Acts as a Fuel to Colorectal Cancer Development. Fatemeh Azizian-Farsani, et al. Front Oncol. 2020;10:552283. PMC7551201, F6
Pathway figure: S100A4 increased motility of tumor cells
